Kinetic measurements of one enzymatic reaction
Aspergillus fumigatus: With oxygen as acceptor (EC 1.5.3), fsqB (Q4WD43). Source: Oxidative cyclization of N-methyl-dopa by a fungal flavoenzyme of the amine oxidase family (PMID 30194285).
  forward direction

Reaction: N-Methyl-L-dopa + FsqB <-> Enzyme-ligand complex (SABIO-RK)